structural toxin protein (hemagglutinin/hemolysin) RtxA
KEGG ortholog K11022
Symbol: rtxA1, rtxA

Pathways:
* Legionellosis (map05134)

Functional classification:
* KEGG Orthology (KO) > Brite Hierarchies > Protein families: signaling and cellular processes > Bacterial toxins
* Bacterial toxins > Type II toxins: Membrane damaging toxins > Pore-forming toxins, RTX

References:
* Cirillo SL et al. Legionella pneumophila entry gene rtxA is involved in virulence. Infect Immun 69:508-17 (2001) doi:10.1128/IAI.69.1.508-517.2001
